3-nitrooxypropanol
Ovis aries, Comparative Toxicogenomics Database, MeSH C000603069

Effects on cell and tissue processes:
- [3-nitrooxypropanol results in decreased methanogenesis] which results in decreased abundance of Methane, in Stomach, Ruminant (PMID 24731636)
